Type: protein
Organism: Homo sapiens

Targets:
- [this protein] down-regulates the activity of H3-2 by binding; target modified by acetylation:Lys15. PMID 31999386
- [this protein] down-regulates the activity of H3-3A by binding; target modified by acetylation:Lys15. PMID 31999386
- [this protein] down-regulates the activity of H3-4 by binding; target modified by acetylation:Lys15. PMID 31999386
- [this protein] down-regulates the activity of H3-5 by binding; target modified by acetylation:Lys15. PMID 31999386
- [this protein] down-regulates the activity of H3C1 by binding; target modified by acetylation:Lys15. PMID 31999386
- [this protein] down-regulates the activity of H3C15 by binding; target modified by acetylation:Lys15. PMID 31999386
- [this protein] down-regulates the activity of Histone H3 (protein family) by binding. PMID 31999386

Regulator: BAZ2B
Identifier: Q9UIF8
Protein name: Bromodomain adjacent to zinc finger domain protein 2B